CBLC (Cbl proto-oncogene C)
Homo sapiens, UbiBrowser, known E3 ligase substrates

E3 family: RING

Substrates (3):
- SRC (SRC proto-oncogene, non-receptor tyrosine kinase): PMID 22199232
- EGFR (epidermal growth factor receptor): PMID 22199232
- AURKA (aurora kinase A): CBLC interacted with the kinase domain of AURKA and positively regulated the stability of AURKA by conjugating monoubiquitination and K11/K63-linked polyubiquitination, which are protective from degrading K11/K48 polyubiquitination.; PMID 35149839
